JAK-STAT pathway and hematopoietic stem cells from the JAK2 V617F perspective
The JAK-STAT pathway and hematopoietic stem cells from the JAK2 V617F perspective. Judith Staerk, et al. JAKSTAT. 2012 Jul 1;1(3):184-190. PMC3670242, F1

Figure 1. Signaling via the JAK-STAT pathway. (A) Ligand binding induces a conformational change of the cytokine receptor and allows transphosphorylation of JAK proteins. Activated JAKs phosphorylate tyrosine residues in the receptor cytoplasmic domain and provide docking site for STAT proteins. Phosphorylated STATs dissociate from the receptor, dimerize and translocate to the nucleus where they modulate gene expression. (B) In case of the JAK2 V617F, mutant cytosolic tyrosines are constantly phosphorylated, leading to constitutive activation of STAT proteins.

Text mining of the figure suggests these Homo sapiens genes: JAK2, AK2, STAT3
